# References for The Bacterial Murein Precursor Exporter (MPE) Family (TC 2.A.103)

Boyle, D.S., M.M. Khattar, S.G. Addinall, J. Lutkenhaus, and W.D. Donachie. (1997). ftsW is an essential cell-division gene in Escherichia coli. Mol. Microbiol. 24: 1263-1273.
Bush, M.J., N. Tschowri, S. Schlimpert, K. Flärdh, and M.J. Buttner. (2015). c-di-GMP signalling and the regulation of developmental transitions in streptomycetes. Nat. Rev. Microbiol. 13: 749-760.
Derouaux, A., B. Wolf, C. Fraipont, E. Breukink, M. Nguyen-Distèche, and M. Terrak. (2008). The monofunctional glycosyltransferase of Escherichia coli localizes to the cell division site and interacts with penicillin-binding protein 3, FtsW, and FtsN. J. Bacteriol. 190: 1831-1834.
Errington, J. (2003). The bacterial actin cytoskeleton. ASM News 69: 608-614.
Fraipont, C., S. Alexeeva, B. Wolf, R. van der Ploeg, M. Schloesser, T. den Blaauwen, and M. Nguyen-Distèche. (2011). The integral membrane FtsW protein and peptidoglycan synthase PBP3 form a subcomplex in Escherichia coli. Microbiology 157: 251-259.
Gérard, P., T. Vernet, and A. Zapun. (2002). Membrane topology of the Streptococcus pneumoniae FtsW division protein. J. Bacteriol. 184: 1925-1931.
Maggi, S., O. Massidda, G. Luzi, D. Fadda, L. Paolozzi, and P. Ghelardini. (2008). Division protein interaction web: identification of a phylogenetically conserved common interactome between Streptococcus pneumoniae and Escherichia coli. Microbiology 154: 3042-3052.
Marbouty, M., K. Mazouni, C. Saguez, C. Cassier-Chauvat, and F. Chauvat. (2009). Characterization of the Synechocystis strain PCC 6803 penicillin-binding proteins and cytokinetic proteins FtsQ and FtsW and their network of interactions with ZipN. J. Bacteriol. 191: 5123-5133.
Matsuzawa, H., S. Asoh, K. Kunai, K. Muraiso, A. Takasuga, and T. Ohta. (1989). Nucleotide sequence of the rodA gene, responsible for the rod shape of Escherichia coli: rodA and the pbpA gene, encoding penicillin-binding protein 2, constitute the rodA operon. J. Bacteriol. 171: 558-560.
Mohammadi T., Sijbrandi R., Lutters M., Verheul J., Martin NI., den Blaauwen T., de Kruijff B. and Breukink E. (2014). Specificity of the transport of lipid II by FtsW in Escherichia coli. J Biol Chem. 289(21):14707-18.
Mohammadi, T., V. van Dam, R. Sijbrandi, T. Vernet, A. Zapun, A. Bouhss, M. Diepeveen-de Bruin, M. Nguyen-Distèche, B. de Kruijff, and E. Breukink. (2011). Identification of FtsW as a transporter of lipid-linked cell wall precursors across the membrane. EMBO. J. 30: 1425-1432.
Sato, T., G. Theeragool, T. Yamamoto, M. Okamoto, and Y. Kobayashi. (1990). Revised nucleotide sequence of the sporulation gene spoVE from Bacillus subtilis. Nucleic Acids Res 18: 4021.
Sham, L.T., E.K. Butler, M.D. Lebar, D. Kahne, T.G. Bernhardt, and N. Ruiz. (2014). Bacterial cell wall. MurJ is the flippase of lipid-linked precursors for peptidoglycan biogenesis. Science 345: 220-222.
Uehara, T. and J.T. Park. (2008). Growth of Escherichia coli: significance of peptidoglycan degradation during elongation and septation. J. Bacteriol. 190: 3914-3922.
Young, K.D. (2014). Microbiology. A flipping cell wall ferry. Science 345: 139-140.